Organism: Nitrobacter hamburgensis (strain DSM 10229 / NCIMB 13809 / X14)

Sub-pathway: chorismate from D-erythrose 4-phosphate and phosphoenolpyruvate
Step 2 of 7: 3-dehydroquinate synthase, gene aroB (Nham_0491), UniProt Q1QQW6, EC 4.2.3.4
  7-phospho-2-dehydro-3-deoxy-D-arabino-heptonate = 3-dehydroquinate + phosphate [RHEA:21968]
  Cofactors: Co(2+), Zn(2+), NAD(+)
  Location: Cytoplasm
  Evidence for the pathway: by sequence model
Step 3 of 7: 3-dehydroquinate dehydratase, gene aroQ (Nham_2187), UniProt Q1QLB8, EC 4.2.1.10
  3-dehydroquinate = 3-dehydroshikimate + H2O [RHEA:21096]
  Evidence for the pathway: by sequence model
Step 4 of 7: Shikimate dehydrogenase (NADP(+)), gene aroE (Nham_1109), UniProt Q1QP91, EC 1.1.1.25
  shikimate + NADP(+) = 3-dehydroshikimate + NADPH + H(+) [RHEA:17737]
  Evidence for the pathway: by sequence model
Step 6 of 7: 3-phosphoshikimate 1-carboxyvinyltransferase, gene aroA (Nham_0165), UniProt Q1QRT1, EC 2.5.1.19
  3-phosphoshikimate + phosphoenolpyruvate => 5-O-(1-carboxyvinyl)-3-phosphoshikimate + phosphate [RHEA:21256]
  Location: Cytoplasm
  Evidence for the pathway: by sequence model
Step 7 of 7: Chorismate synthase, gene aroC (Nham_0770), UniProt Q1QQ46, EC 4.2.3.5
  5-O-(1-carboxyvinyl)-3-phosphoshikimate = chorismate + phosphate [RHEA:21020]
  Cofactors: FMNH2
  Evidence for the pathway: by sequence model

Pathway: chorismate biosynthesis (metabolic intermediate biosynthesis) in Nitrobacter hamburgensis (strain DSM 10229 / NCIMB 13809 / X14).
